Automatic matches of the figure's words to Homo sapiens gene names (unchecked): ME1, IDH1, G6PD, PHGDH, FAS, PGD, PSAT1, TALDO1, TKT, PPAT, MTHFD2, SHMT2, SHMT1, FECH, HMOX1, TXN, TXNRD1, GCLC, GCLM, GPX4, GSR, GLS, ASNS

Caption: NRF2 directs numerous metabolic processes that impact cancer cell survival and proliferation, including NADPH production and the metabolism of lipids, amino acids, nucleotides, and iron/heme (a). These NRF2-regulated metabolic pathways are outlined in (b). NRF2 directs the transcription of numerous genes that encode for metabolic enzymes and transporters, including those involved in the pentose phosphate pathway (G6PD, PGD, TALDO1, TKT), nucleotide biosynthesis (PPAT, MTHFD2), serine/ glycine biosynthesis (PHGDH, PSAT1, SHMT1/2), heme/iron metabolism (FECH, HMOX1, BLVRB1), glutathione synthesis and utilization (TXN, TXNRD1, GSH, GSR, GCLC, GCLM, GPX4), amino acid metabolism (GLS, ASNS, SLC7A11/xCT), NADPH production (ME1, IDH1), and lipid biosynthesis (FAS). Abbreviations: Substrates: G6P, glucose-6-phosphate; R5P, ribose-5-phosphate; PRPP, phosphoribosyl pyrophosphate; IMP, inosine monophosphate; F6P, fructose-6-phosphate; GA3P, glyceraldehyde-3-phosphate; 3PG, 3-phosphoglycerate; 3-PHP, 3-phospho-hydroxypyruvate; 3-PS, 3-phosphoserine; 10-Formyl-THF, 10-formyltetrahydrofolate; CO, carbon monoxide; Asp, aspartate; Asn, asparagine; Glu, glutamate; Gly, glycine; ROS, reactive oxygen species; GSH, glutathione; GSSG, glutathione disulfide; TXN, thioredoxin; NADP+: nicotinamide adenine dinucleotide phosphate, oxidized; NADPH: nicotinamide adenine dinucleotide phosphate, reduced. Enzymes: G6PD, glucose-6-phosphate dehydrogenase; PGD, phosphogluconate dehydrogenase; TALDO1, transaldolase 1; TKT, transketolase; PPAT, phosphoribosyl pyrophosphate amidotransferase; MTHFD2, methylenetetrahydrofolate dehydrogenase 2; PHGDH, 3-phosphoglycerate dehydrogenase; PSAT1, phosphoserine aminotransferase 1; SHMT1/2, serine hydroxymethyltransferase; FECH, ferrochelatase; HMOX1, heme oxygenase 1; BLVRB1, biliverdin reductase B 1; ME1, malic enzyme 1; IDH1, isocitrate dehydrogenase1; FAS, fatty acid synthase; GLS, glutaminase; ASNS, asparagine synthetase; TXNRD1, thioredoxin reductase 1; GSR, glutathione reductase; GCLC, glutamate-cysteine-ligase catalytic subunit; GCLM, glutamate-cysteine ligase modifier subunit; GPX4, glutathione peroxidase 4. Other: SLC7A11/xCT: cystine glutamate antiporter.
Paper: Dissecting the Crosstalk between NRF2 Signaling and Metabolic Processes in Cancer. Janine M. DeBlasi, et al. Cancers (Basel). 2020 Oct;12(10):3023. PMC7603127, F2
Pathway figure: NRF2 directs numerous metabolic processes that impact cancer cell survival and proliferation, including NADPH production and the metabolism of lipids, amino acids, nucleotides, and iron/heme (a)
